SPOP-mediated proteasomal degradation of PD-L1(CD274)

Organism: Homo sapiens
Source: Reactome R-HSA-9929491

Part of: Regulation of PD-L1(CD274) Post-translational modification

SPOP:CUL3:RBX1 E3 ubiquitin ligase complex regulates the ubiquitination and degradation of PD-L1(CD274) protein. This is negatively regulated by Cyclin D:CDK4 complex which phosphorylates SPOP on Ser-6 (S6) and facilitates its sequestration by 14-3-3 protein gamma (Zhang et al., 2018), thus inhibiting SPOP-mediated recruitment in the E3 ubiquitin ligase complex.
Evidence (PubMed): 29160310

Steps (the source gives no order; links and order are inferred where one step's product is used by another):

Step 1: CDK4:CCND1 phosphorylates SPOP
Cyclin D1:CDK4, a cell cycle-dependent kinase complex phosphorylates SPOP on Ser-9 (S9) and induces its sequestration by 14-3-3-gamma protein. This increases stability of PD-L1 (CD274) by inhibiting its degradation by the SPOP:CUL3:RBX1 E3 ubiquitin ligases complex (Zhang et al, 2018)..
Inputs: SPOP + ATP
Outputs: ADP + p-S6-SPOP
Location: cytosol
Catalyst: Cyclin D1:CDK4 complex, cyclin-dependent protein serine/threonine kinase activity (active unit: Cdk4) (EC 2.7.11.22)
Where:
  Cyclin D1:CDK4 complex = complex of CCND1, Cdk4
Evidence (PubMed): 29160310
Leads to: step 2

Step 2: p-S6-SPOP binds YWHAG
14-3-3 protein gamma (YWHAG) binds with the SPOP phosphorylated by the Cyclin D1:CDK4 complex and induces its sequestration, thus stabilizing PD-L1 (CD274) by inhibiting its SPOP:CUL3:RBX1-induced ubiquitination and degradation (Zhang et al., 2018)
Inputs: YWHAG + p-S6-SPOP
Outputs: p-S6-SPOP:YWHAG
Location: cytosol
Where:
  p-S6-SPOP:YWHAG = complex of YWHAG, p-S6-SPOP
Evidence (PubMed): 29160310
Leads to: step 4

Step 3: CK2 phosphorylates CD274
Casein Kinase 2 (CK2) phosphorylates and stabilizes PD-L1 (CD274) in dendritic and cancer cells. CK2 phosphorylates PD-L1 at Thr285 (T285) and Thr290 (T290), thus disrupting PD-L1 binding with the speckle-type POZ protein, an adaptor protein of the cullin-3 (CUL3) ubiquitin E3 ubiquitin ligase complex SPOP:CUL3:RBX1, protecting PD-L1 from SPOP:CUL3:RBX1-mediated proteasomal degradation (Zhao et al., 2022).
Inputs: CD274 [endoplasmic reticulum membrane] + ATP [cytosol]
Outputs: ADP [cytosol] + p-T285,T290-CD274 [endoplasmic reticulum membrane]
Catalyst: Casein Kinase 2 [cytosol], protein serine/threonine kinase activity (EC 2.7.11.-)
Where:
  p-T285,T290-CD274: with O-phospho-L-threonine at 285, O-phospho-L-threonine at 290
  Casein Kinase 2 = complex of CSNK2A2, 2 CSNK2B, CSNK2A1
Evidence (PubMed): 35385574
Follows, from another pathway: CD274 translation (in Regulation of PD-L1(CD274) translation)
Leads to: step 4

Step 4: SPOP:CUL3:RBX1 binds to CD274
The SPOP:CUL3:RBX1 E3 ubiquitin ligase complex regulates the ubiquitination and degradation of PD-L1(CD274) protein. It catalyzes the polyubiquitination of PD-L1 and tags it for the proteasomal degradation. This interaction is negatively regulated by CCND1:CDK4-induced phosphorylation of SPOP and its sequestration by 14-3-3 protein gamma (Zhang et al., 2018, Dong et al., 2022). This binding is also negatively regulated by CK2-mediated phosphorylation of PD-L1 (Zhao et al.,2022).
Inputs: CD274 [endoplasmic reticulum membrane] + SPOP:CUL3:RBX1 [cytosol]
Outputs: SPOP:CUL3:RBX1:CD274 [cytosol]
Inhibitors (-): p-S6-SPOP:YWHAG [cytosol] (active unit: YWHAG) | p-T285,T290-CD274 [endoplasmic reticulum membrane]
Where:
  SPOP:CUL3:RBX1 = complex of 2 RBX1, SPOP dimer, 2 CUL3
  SPOP dimer = complex of 2 SPOP
  SPOP:CUL3:RBX1:CD274 = complex of CD274, SPOP:CUL3:RBX1
Evidence (PubMed): 35385574, 36198437, 29160310
Leads to: step 5

Step 5: CD274 ubiquitination by SPOP:CUL3:RBX1 complex
SPOP:CUL3:RBX1 E3-ubiquitin ligase complex polyubiquitinates PD-L1 and induces its proteasomal degradation (Zhang et al., 2018, Dong et al., 2022).
Inputs: SPOP:CUL3:RBX1:CD274 + 3 ubiquitin
Outputs: polyUb-PDL1:SPOP:CUL3:RBX1
Location: cytosol
Catalyst: SPOP:CUL3:RBX1:CD274, ubiquitin protein ligase activity (active unit: SPOP:CUL3:RBX1) (EC 2.3.2.-)
Where:
  ubiquitin = any of RPS27A(1-76), UBA52(1-76), UBB(1-76), UBB(77-152), UBB(153-228), UBC(1-76), UBC(77-152), UBC(153-228), UBC(229-304), UBC(305-380), UBC(381-456), UBC(457-532), UBC(533-608), UBC(609-684)
  polyUb-PDL1:SPOP:CUL3:RBX1 = complex of SPOP:CUL3:RBX1:CD274, ubiquitin
Evidence (PubMed): 36198437, 29160310
Leads to: step 6

Step 6: SPOP-mediated degradation of CD274 by 26S Proteosome
PD-L1 (CD274) polyubiquitinated by the SPOP:CUL3:RBX1 E3 ubiquitin ligase complex gets degraded by the 26S proteasome complex (Zhang et al., 2018, Dong et al, 2022).
Inputs: polyUb-PDL1:SPOP:CUL3:RBX1
Outputs: SPOP:CUL3:RBX1 + 3 ubiquitin
Location: cytosol
Catalyst: 26S proteasome, endopeptidase activity
Where:
  26S proteasome = complex of 20S CP, 19S regulatory particle
  20S CP = complex of 2 20S CP inner ring, 2 20S CP outer ring
  20S CP inner ring = complex of PSMB3, PSMB7, PSMB5, PSMB6, PSMB4, PSMB2, PSMB1
  20S CP outer ring = complex of PSMA6, PSMA3, PSMA7, PSMA1, PSMA5, PSMA2, PSMA4
  19S regulatory particle = complex of 19S RP lid, 19S RP base
  19S RP lid = complex of PSMD8, LP2
  LP2 = complex of 19S RP Lid Module 1, 19S RP LP3
  19S RP Lid Module 1 = complex of PSMD11, RPN8:RPN5:RPN9:RPN11
  RPN8:RPN5:RPN9:RPN11 = complex of PSMD14, PSMD7, PSMD12, PSMD13
  19S RP LP3 = complex of PSMD6, PSMD3, SEM1
  19S RP base = complex of ADRM1, PSMD1, RPT5:RPT4, PSMC2:PSMC1:PSMD2, RPT3:RPT6
  RPT5:RPT4 = complex of PSMC6, PSMC3
  PSMC2:PSMC1:PSMD2 = complex of RPT1:RPT2, PSMD2
  RPT1:RPT2 = complex of PSMC1, PSMC2
  RPT3:RPT6 = complex of PSMC5, PSMC4
Evidence (PubMed): 36198437, 29160310
Leads to: step 4

Participating genes (46): ADRM1, CCND1, CD274, CDK4, CSNK2A1, CSNK2A2, CSNK2B, CUL3, PSMA1, PSMA2, PSMA3, PSMA4, PSMA5, PSMA6, PSMA7, PSMB1, PSMB2, PSMB3, PSMB4, PSMB5, PSMB6, PSMB7, PSMC1, PSMC2, PSMC3, PSMC4, PSMC5, PSMC6, PSMD1, PSMD11, PSMD12, PSMD13, PSMD14, PSMD2, PSMD3, PSMD6, PSMD7, PSMD8, RBX1, RPS27A, SEM1, SPOP, UBA52, UBB, UBC, YWHAG